Data on one enzyme class from the literature (BRENDA) (part 6 of 23)
Reaction: hydrolysis of terminal non-reducing N-acetyl-D-hexosamine residues in N-acetyl-beta-D-hexosaminides

Substrates and products (continued):
- p-nitrophenyl 2-acetamido-2-deoxy-3-O-sulfo-beta-D-glucopyranoside + H2O -> p-nitrophenol + 2-acetamido-2-deoxy-3-O-sulfo-beta-D-glucopyranose; Aspergillus versicolor, Aspergillus tamarii, Aspergillus versicolor CCF2491, Aspergillus tamarii CCF3085 [Loft 2009]
- p-nitrophenyl 2-acetamido-2-deoxy-4-O-sulfo-beta-D-glucopyranoside + H2O -> p-nitrophenol + 2-acetamido-2-deoxy-4-O-sulfo-beta-D-glucopyranose; Penicillium chrysogenum, Aspergillus parasiticus, Trichoderma harzianum, Aspergillus versicolor, Acremonium persicinum, Aspergillus tamarii, Aspergillus nomiae, Penicillium brasilianum, Aspergillus flavofurcatus, Aspergillus niveus, Trichoderma harzianum CCF2687, Aspergillus nomiae CCF3086, Aspergillus niveus CCF3057, Aspergillus versicolor CCF2491, Penicillium chrysogenum CCF1269, Acremonium persicinum CCF1850, Aspergillus parasiticus CCF1298, Aspergillus flavofurcatus CCF3061, Penicillium brasilianum CCF2171, Aspergillus tamarii CCF3085 [Loft 2009]
- p-nitrophenyl 2-acetamido-2-deoxy-6-O-sulfo-beta-D-glucopyranoside + H2O -> p-nitrophenol + 2-acetamido-2-deoxy-6-O-sulfo-beta-D-glucopyranose; Penicillium chrysogenum, Trichoderma harzianum, Penicillium oxalicum, Fusarium oxysporum, Aspergillus awamori, Penicillium brasilianum, Talaromyces flavus, Talaromyces pittii, Talaromyces ohiensis, Pseudohamigera striata, Talaromyces ohiensis CCF2229, Fusarium oxysporum CCF377, Trichoderma harzianum CCF2687, Aspergillus awamori CCF763, Penicillium chrysogenum CCF1269, Pseudohamigera striata CCF2232, Penicillium brasilianum CCF2171, Talaromyces pittii CCF2277 [Loft 2009]
- p-nitrophenyl 2-deoxy-2-thioacetamido-beta-D-galactopyranoside + H2O -> 4-nitrophenol + 2-deoxy-2-thioacetamido-beta-D-galactopyranoside (poor substrate); Turbatrix aceti [Bedi 1984]
- p-nitrophenyl 2-deoxy-2-thioacetamido-beta-D-glucopyranoside + H2O -> 4-nitrophenol + 2-deoxy-2-thioacetamido-beta-D-glucopyranoside (poor substrate); Turbatrix aceti [Bedi 1984]
- p-nitrophenyl 6-O-sulfo-N-acetyl-beta-D-glucosaminide + 4-nitrophenyl 2-(acetylamino)-2-deoxy-alpha-D-glucopyranoside -> 4-nitrophenyl 2-(acetylamino)-4-O-[2-(acetylamino)-2-deoxy-6-O-sulfo-beta-D-glucopyranosyl]-2-deoxy-alpha-D-glucopyranoside + 4-nitrophenol (the product is formed with a yield of 93% based on the donor added); Aspergillus oryzae [Ogata 2006]
- p-nitrophenyl 6-O-sulfo-N-acetyl-beta-D-glucosaminide + methyl 2-(acetylamino)-2-deoxy-alpha-D-glucopyranoside -> methyl 2-(acetylamino)-4-O-[2-(acetylamino)-2-deoxy-6-O-sulfo-beta-D-glucopyranosyl]-2-deoxy-alpha-D-glucopyranoside + 4-nitrophenol (the product is formed with a yield of 51% based on the donor added); Aspergillus oryzae [Ogata 2006]
- p-nitrophenyl 6-O-sulfo-N-acetyl-beta-D-glucosaminide + methyl alpha-D-glucopyranoside -> methyl 4-O-[2-(acetylamino)-2-deoxy-6-O-sulfo-beta-D-glucopyranosyl]-alpha-D-glucopyranoside + 4-nitrophenol (the product is formed with a yield of 17% based on the donor added); Aspergillus oryzae [Ogata 2006]
- p-nitrophenyl 6-O-sulfo-N-acetyl-beta-D-glucosaminide + phenyl alpha-D-glucopyranoside -> phenyl 4-O-[2-(acetylamino)-2-deoxy-6-O-sulfo-beta-D-glucopyranosyl]-alpha-D-glucopyranoside + 4-nitrophenol (the product is formed with a yield of 36% based on the donor added); Aspergillus oryzae [Ogata 2006]
- p-nitrophenyl 6-O-sulfo-N-acetyl-beta-D-glucosaminide + prop-2-en-1-yl 2-(acetylamino)-2-deoxy-alpha-D-glucopyranoside -> prop-2-en-1-yl 2-(acetylamino)-4-O-[2-(acetylamino)-2-deoxy-6-O-sulfo-beta-D-glucopyranosyl]-2-deoxy-alpha-D-glucopyranoside + 4-nitrophenol (the product is formed with a yield of 92% based on the donor added); Aspergillus oryzae [Ogata 2006]
- p-nitrophenyl 6-O-sulfo-N-acetyl-beta-D-glucosaminide + prop-2-en-1-yl alpha-D-glucopyranoside -> prop-2-en-1-yl 4-O-[2-(acetylamino)-2-deoxy-6-O-sulfo-beta-D-glucopyranosyl]-alpha-D-glucopyranoside + 4-nitrophenol (the product is formed with a yield of 34% based on the donor added); Aspergillus oryzae [Ogata 2006]
- p-nitrophenyl 6-O-sulfo-N-acetyl-beta-D-glucosaminide + propyl 2-(acetylamino)-2-deoxy-alpha-D-glucopyranoside -> propyl 2-(acetylamino)-4-O-[2-(acetylamino)-2-deoxy-6-O-sulfo-beta-D-glucopyranosyl]-2-deoxy-alpha-D-glucopyranoside + 4-nitrophenol (the product is formed with a yield of 87% based on the donor added); Aspergillus oryzae [Ogata 2006]
- p-nitrophenyl beta-D-N',N'',N'''-triacetylchitotriose + H2O -> p-nitrophenol + GlcNAc (exochitinase); Aspergillus sp. [Rattanakit 2007]
- p-nitrophenyl galactosaminide + H2O -> p-nitrophenol + galactosamine; Sclerotinia fructigena [Reyes 1973]
- p-nitrophenyl N-acetyl-beta-D-glucosaminide + H2O -> p-nitrophenol + N-acetyl-beta-D-glucosamine; Aspergillus oryzae [Loft 2009]
- p-nitrophenyl tetra-N-acetylchitotetraoside + H2O -> N-acetylglucosamine; Trichoderma harzianum [Koga 1991]
- p-nitrophenyl-2-acetamido-2-deoxy-beta-D-galactopyranoside + H2O -> p-nitrophenol + 2-acetamido-2-deoxy-beta-D-galactopyranose; Lupinus luteus, Arabidopsis thaliana [Pocsi 1990a, Strasser 2007]
- p-nitrophenyl-2-acetamido-2-deoxy-beta-D-glucopyranoside + H2O -> p-nitrophenol + 2-acetamido-2-deoxy-beta-D-glucopyranose; Arabidopsis thaliana [Strasser 2007]
- p-nitrophenyl-6-O-sulfo-N-acetyl-beta-D-glucosaminide + 4-nitrophenyl-2-(acetylamino)-2-deoxy-alpha-D-glucopyranoside -> 4-nitrophenyl-2-(acetylamino)-4-O-[2-(acetylamino)-2-deoxy-6-O-sulfo-beta-D-glucopyranosyl]-2-deoxy-alpha-D-glucopyranoside + 4-nitrophenol (the product is formed in a yield of 94% based on the amount of beta-D-(6-sulfo)-GlcNAc-OC6H4NO2-p); Aspergillus oryzae [Zeng 2007]
- p-nitrophenyl-alpha-L-rhamnopyranoside + H2O -> 4-nitrophenol + alpha-L-rhamnopyranoside (poor substrate); Mizuhopecten yessoensis [Sakai 1993]
- p-nitrophenyl-beta-2-acetamido-2-deoxy-D-galactopyranoside + H2O -> 2-acetamido-2-deoxy-D-galactose + p-nitrophenol; Tremella fuciformis, Rattus norvegicus, Bos taurus, Trametes cinnabarina, Cupiennius salei, Triticum aestivum, Glycine max, Mugil cephalus, Pisum sativum, Prunus serotina, Penicillium oxalicum, Halocynthia roretzi, Styela plicata, Acremonium persicinum, Acremonium persicinum P-10, Helicella ericetorum, Helicella ericetorum Muller, Trigonella foenum-graecum, Tritrichomonas suis, Canavalia ensiformis, Rhipicephalus microplus, Trichoderma harzianum, Vibrio furnissii, Sus scrofa, Brassica oleracea, Bipolaris sorokiniana, Mizuhopecten yessoensis, Geobacillus stearothermophilus, Geobacillus stearothermophilus CH-4, Lupinus luteus, Streptomyces sp., Streptomyces sp. L-13, Bombyx mori, Phycomyces blakesleeanus, Phycomyces blakesleeanus NRRL1555(-), Turbatrix aceti, Octopus vulgaris, Aspergillus niger, Dictyostelium discoideum, Dictyostelium discoideum A3, Homo sapiens, Sclerotinia fructigena, Ovis aries [Sone 1978, Frohwein 1967, Ohtakara 1988, Mommsen 1980, Barber 1989, Gers-Barlag 1988, DeGaspari 1988, Harley 1987, Poulton 1985, Yamamoto 1985, Uda 1983, Shigeta 1982, Ohtakara 1981, Eriquez 1979, Mian 1979, Calvo 1978, Sarber 1978, Bouquelet 1978, Bouquelet 1976, Edwards 1975, Pokorny 1975, Li 1970, Del Pino 1999, Koga 1991, Keyhani 1996]
- p-nitrophenyl-beta-2-acetamido-2-deoxy-D-galactopyranoside + H2O -> 2-acetamido-2-deoxy-D-galactose + p-nitrophenol; further papers [Garcia-Alonso 1990, Chang 1998, Hall 1992, Geimba 1998, Sakai 1993, Sakai 1994, Pocsi 1990a, Pocsi 1990b, Iwamoto 1987, Koga 1987, Koga 1986, Cohen 1986, Bedi 1984, Ceccarini 1983, Jones 1980, Khar 1977, Dimond 1974, Verpoorte 1974, Reyes 1973, Verpoorte 1972, Woollen 1961]
- p-nitrophenyl-beta-2-acetamido-2-deoxy-D-galactopyranoside + H2O -> 2-acetamido-2-deoxy-D-galactose + p-nitrophenol (hydrolyzed by neutral N-acetylgalactosaminidase and to a very small extend by neutral N-acetylglucosaminidase); Rattus norvegicus [Izumi 1983]
- p-nitrophenyl-beta-2-acetamido-2-deoxy-D-galactopyranoside + H2O -> 2-acetamido-2-deoxy-D-galactose + p-nitrophenol (low molecular weight form EII); Mucor fragilis [Yamamoto 1986]
- p-nitrophenyl-beta-2-acetamido-2-deoxy-D-glucopyranoside + H2O -> 2-acetamido-2-deoxy-D-glucose + p-nitrophenol; Mycolicibacterium phlei, Mycobacterium tuberculosis variant microti, Mycobacterium leprae, Armadillo officinalis, Citrullus lanatus, Tremella fuciformis, Tremella fuciformis T-7, Rattus norvegicus, Bos taurus, Trametes cinnabarina, Cupiennius salei, Leishmania major, Triticum aestivum, Glycine max, Mugil cephalus, Pisum sativum, Prunus serotina, Penicillium oxalicum, Halocynthia roretzi, Styela plicata, Oryctolagus cuniculus, Acremonium persicinum, Acremonium persicinum P-10, Helicella ericetorum, Helicella ericetorum Muller, Trigonella foenum-graecum, Tritrichomonas suis, Canavalia ensiformis, Rhipicephalus microplus, Trichoderma harzianum, Vibrio furnissii, Sus scrofa, Brassica oleracea, Bipolaris sorokiniana, Mizuhopecten yessoensis, Geobacillus stearothermophilus, Geobacillus stearothermophilus CH-4, Penaeus japonicus, Lupinus luteus, Homo sapiens, Streptomyces sp., Streptomyces sp. L-13, Bombyx mori, Phycomyces blakesleeanus, Phycomyces blakesleeanus NRRL1555(-), Turbatrix aceti, Octopus vulgaris, Aspergillus niger, Limulus polyphemus, Escherichia coli, Dictyostelium discoideum, Dictyostelium discoideum A3, Bacillus sp. (in: Bacteria), Sclerotinia fructigena, Hordeum vulgare, Candida albicans, Ovis aries [Wheeler 1982, Nakagawa 1988, Sone 1978, Frohwein 1967, Ohtakara 1988, Mommsen 1980, Schlein 1991, Barber 1989, Gers-Barlag 1988, DeGaspari 1988, Harley 1987, Poulton 1985, Yamamoto 1985, Uda 1983, Shigeta 1982, Ohtakara 1981, Farooqui 1980, Eriquez 1979, Mian 1979, Calvo 1978, Sarber 1978, Bouquelet 1978, Bouquelet 1976, Edwards 1975, Pokorny 1975]
- p-nitrophenyl-beta-2-acetamido-2-deoxy-D-glucopyranoside + H2O -> 2-acetamido-2-deoxy-D-glucose + p-nitrophenol; further papers [Li 1970, Del Pino 1999, Koga 1991, Keyhani 1996, Garcia-Alonso 1990, Chang 1998, Hall 1992, Geimba 1998, Sakai 1993, Sakai 1994, Koga 1996, Pocsi 1990a, Pocsi 1990b, Prence 1993, Iwamoto 1987, Koga 1987, Koga 1986, Cohen 1986, Kitchen 1985, Bedi 1984, Ceccarini 1983, Jones 1980, Khar 1977, Jain 1977, Kimura 1976]
- p-nitrophenyl-beta-2-acetamido-2-deoxy-D-glucopyranoside + H2O -> 2-acetamido-2-deoxy-D-glucose + p-nitrophenol; further papers [Yem 1976, Dimond 1974, Verpoorte 1974, Berkeley 1973, Reyes 1973, Verpoorte 1972, Mitchell 1976, Trimble 1982, Jenkinson 1987, Woollen 1961]
- p-nitrophenyl-beta-2-acetamido-2-deoxy-D-glucopyranoside + H2O -> 2-acetamido-2-deoxy-D-glucose + p-nitrophenol (egg white, lysosomal and microsomal enzyme); Gallus gallus [Ogawa 1983]
- p-nitrophenyl-beta-2-acetamido-2-deoxy-D-glucopyranoside + H2O -> 2-acetamido-2-deoxy-D-glucose + p-nitrophenol (low molecular weight form EII); Mucor fragilis [Yamamoto 1986]
- p-nitrophenyl-beta-2-acetamido-2-deoxy-D-glucopyranoside + H2O -> 2-acetamido-2-deoxy-D-glucose + p-nitrophenol (neutral N-acetylglucosaminidase); Rattus norvegicus [Izumi 1983]
- p-nitrophenyl-beta-D-glucopyranoside + H2O -> 4-nitrophenol + beta-D-glucose; Bipolaris sorokiniana [Geimba 1998]
- p-nitrophenyl-beta-D-glucopyranoside + H2O -> 4-nitrophenol + beta-D-glucose (at 17% of the rate observed with p-nitrophenyl-beta-2-acetamido-2-deoxy-D-glucopyranoside); Prunus serotina [Poulton 1985]
- p-nitrophenyl-beta-D-N-acetylglucosaminide + H2O -> p-nitrophenol + beta-D-N-acetylglucosamine; Rhinella arenarum [Martinez 2000]
- p-nitrophenyl-beta-N-acetyl-D-glucosaminide + H2O -> N-acetyl-D-glucosamine + p-nitrophenol; Penicillium oxalicum [Nieder 2004]
- p-nitrophenyl-beta-N-acetylglucosaminopyranoside + H2O -> 4-nitrophenol + N-acetyl-D-glucosamine; Solanum lycopersicum [Jagadeesh 2006]
- p-nitrophenyl-chitobioside + H2O -> ?; Bipolaris sorokiniana [Geimba 1998]
- p-nitrophenyl-GlcNAc + H2O -> ?; Homo sapiens [Stubbs 2006]
- p-nitrophenyl-GlcNAc + H2O -> p-nitrophenol + GlcNAc (exochitinase); Aspergillus sp. [Rattanakit 2007]
- p-nitrophenyl-N,N',N'',N''',N''''-pentaacetylchitopentaose + H2O -> p-nitrophenol + GlcNAc (exochitinase); Aspergillus sp. [Rattanakit 2007]
- p-nitrophenyl-N,N',N'',N'''-tetraacetylchitotetraose + H2O -> p-nitrophenol + GlcNAc (exochitinase); Aspergillus sp. [Rattanakit 2007]
- p-nitrophenyl-N,N'-diacetylchitobiose + H2O -> ? (Chi-I); Salinivibrio costicola, Salinivibrio costicola 5SM-1 [Aunpad 2007]
- p-nitrophenyl-N,N'-diacetylchitobiose + H2O -> ? (Chi-II); Salinivibrio costicola, Salinivibrio costicola 5SM-1 [Aunpad 2007]
- p-nitrophenyl-N,N'-diacetylchitobiose + H2O -> p-nitrophenol + GlcNAc (best substrate, exochitinase); Aspergillus sp. [Rattanakit 2007]
- p-nitrophenyl-N,N'-diacetylchitobioside + H2O -> p-nitrophenol + N,N'-diacetylchitobiose (poor substrate); Triticum aestivum [Barber 1989]
- p-nitrophenyl-N-acetyl-alpha-D-galactosaminide + H2O -> p-nitrophenol + N-acetyl-alpha-D-galactosamine (1.5% of the activity with p-nitrophenyl-N-acetyl-beta-D-glucosaminide); Serratia marcescens [Kurakake 2003]
- p-nitrophenyl-N-acetyl-beta-D-galactosamine + H2O -> N-acetyl-beta-D-galactosamine + p-nitrophenol; Trichinella spiralis [Bruce 2006]
- p-nitrophenyl-N-acetyl-beta-D-galactosaminide + H2O -> p-nitrophenol + N-acetyl-beta-D-galactosamine (28.1% of the activity with p-nitrophenyl-N-acetyl-beta-D-glucosaminide); Serratia marcescens [Kurakake 2003]
- p-nitrophenyl-N-acetyl-beta-D-galactosaminide + H2O -> p-nitrophenol + N-acetyl-beta-D-galactosamine (7.39% of the activity with (GlcNAc)2); Zea mays [Oikawa 2003]
- p-nitrophenyl-N-acetyl-beta-D-galactosaminide + H2O -> p-nitrophenol + N-acetyl-beta-D-galactosamine (ratio of activity with p-nitrophenyl-N-acetyl-beta-D-glucosaminide to p-nitrophenyl-N-acetyl-beta-D-galactosaminide is 4.0. The two activities are associated with a single binding site); Oryza sativa [Jin 2002]
- p-nitrophenyl-N-acetyl-beta-D-glucosamine + H2O -> N-acetyl-beta-D-glucosamine + p-nitrophenol; Trichinella spiralis [Bruce 2006]
- p-nitrophenyl-N-acetyl-beta-D-glucosaminide + H2O -> p-nitrophenol + beta-D-N-acetyl-glucosamine; Capsicum annuum [Jagadeesh 2002]
- p-nitrophenyl-N-acetyl-beta-D-glucosaminide + H2O -> p-nitrophenol + N-acetyl-beta-D-glucosamine; Stachybotrys elegans, Trichomonas vaginalis, Serratia marcescens [Taylor 2002, Sanon 2001, Kurakake 2003, Sanon 2005]
- p-nitrophenyl-N-acetyl-beta-D-glucosaminide + H2O -> p-nitrophenol + N-acetyl-beta-D-glucosamine (2.2% of the activity with p-nitrophenyl-N-acetyl-beta-D-glucosaminide); Serratia marcescens [Kurakake 2003]
- p-nitrophenyl-N-acetyl-beta-D-glucosaminide + H2O -> p-nitrophenol + N-acetyl-beta-D-glucosamine (5.95% of the activity with (GlcNAc)2); Zea mays [Oikawa 2003]
- p-nitrophenyl-N-acetyl-beta-D-glucosaminide + H2O -> p-nitrophenol + N-acetyl-beta-D-glucosamine (ratio of activity with p-nitrophenyl-N-acetyl-beta-D-glucosaminide to p-nitrophenyl-N-acetyl-beta-D-galactosaminide is 4.0. The two activities are associated with a single binding site); Oryza sativa [Jin 2002]
- p-nitrophenyl-N-acetyl-D-glucosamine + H2O -> N-acetyl-D-glucosamine + p-nitrophenol; Mus musculus [Arfi 2006]
- p-nitrophenyl-N-acetyl-glucosamine + H2O -> p-nitrophenol + N-acetyl-glucosamine; Spodoptera frugiperda [Tomiya 2006]
- p-nitrophenyl-N-acetylglucosaminide + H2O -> p-nitrophenol + N-acetylglucosamine; Trichoderma harzianum [Lisboa De Marco 2004]
- p-nitrophenyl-thio-beta-N-acetyl-D-glucosaminide + H2O -> 4-nitrophenol + thio-beta-N-acetyl-D-glucosaminide; Geobacillus stearothermophilus, Geobacillus stearothermophilus CH-4, Aspergillus niger [Sakai 1994, Jones 1980]
- penta-N-acetylchitopentaose + H2O -> ?; Trichoderma harzianum, Bacillus sp. (in: Bacteria) [Koga 1991, Berkeley 1973]
- phenyl 2-acetamido-2,4-dideoxy-beta-D-xylo-1,5-dialdo-hexopyranoside + H2O -> ? (poor substrate); Penicillium oxalicum, Talaromyces flavus, Penicillium oxalicum CCF 1959, Talaromyces flavus CCF 2573 [Slamova 2010]
- phenyl 2-acetamido-2,4-dideoxy-beta-D-xylo-hexopyranoside + H2O -> ? (good substrate, highest binding energy of all 4-deoxy compounds tested, its value lying between that of 4-nitrophenyl 2-acetamido-2-deoxy-beta-D-galactopyranoside and 4-nitrophenyl 2-acetamido-2-deoxy-beta-D-glucopyranoside); Penicillium oxalicum, Talaromyces flavus, Penicillium oxalicum CCF 1959, Talaromyces flavus CCF 2573 [Slamova 2010]
- phenyl N-acetyl-beta-D-galactosaminide + H2O -> phenol + N-acetyl-beta-D-galactosaminide; Bombyx mori, Ovis aries [Kimura 1976, Woollen 1961]
- phenyl-N-acetyl-beta-D-glucosaminide + H2O -> phenol + N-acetyl-beta-D-glucosaminide; Rattus norvegicus, Bos taurus, Turbatrix aceti, Octopus vulgaris, Bombyx mori, Ovis aries [Frohwein 1967, Mian 1979, Bedi 1984, Ceccarini 1983, Kimura 1976, Woollen 1961]
- pyridylaminated chitobiose + H2O -> ?; Arabidopsis thaliana [Strasser 2007]
- pyridylaminated chitotriose + H2O -> ?; Arabidopsis thaliana [Strasser 2007]
- pyridylamino-glycoside A + H2O -> ? (pyridylamino-GlcNAcbeta(1-4)GlcNAc); Trichoderma harzianum [Koga 1991]
- pyridylamino-glycoside B + H2O -> ? (pyridylamino-GlcNAcbeta(1-4)GlcNAcbeta(1-4)GlcNAc); Trichoderma harzianum [Koga 1991]
- pyridylamino-glycoside C + H2O -> ? (pyridylamino-GlcNAcbeta(1-3)GalNAc(1-4)Glc); Trichoderma harzianum [Koga 1991]
- reduced chitooligosaccharides + H2O -> N-acetylglucosamine; Trametes cinnabarina [Ohtakara 1988]
- Sda oligosaccharide + H2O -> N-acetyl-D-galactosamine; Mugil cephalus [DeGaspari 1988]
- small fragment of hyaluronic acid + H2O -> N-acetylglucosamine + ? (prepared by hyaluronidase treatment, poor substrate); Styela plicata [Shigeta 1982]
- Smith degradation product of human salivary glycoprotein oligosaccharide + H2O -> ?; Turbatrix aceti [Bedi 1984]
- SRO oligosaccharide + H2O -> N-acetyl-D-galactosamine; Mugil cephalus [DeGaspari 1988]
- Tay-Sachs ganglioside + H2O -> ? (asialo derivative); Canavalia ensiformis [Li 1970]
- tetra-N-acetylchitotetraose + H2O -> ?; Serratia marcescens [Kurakake 2003]
- tri-N-acetyl-beta-D-chitotriose + H2O -> N-acetylglucosamine; Thermotoga neapolitana, Thermotoga maritima MSB8 [Choi 2009]
- tri-N-acetylchitotriose + H2O -> ?; Serratia marcescens [Kurakake 2003]
- tri-N-acetylchitotriose + H2O -> N-acetyl-D-glucosamine; Tremella fuciformis, Penicillium oxalicum, Trametes cinnabarina, Bos taurus, Trichoderma harzianum, Brassica oleracea, Bacillus sp. (in: Bacteria) [Sone 1978, Yamamoto 1985, Ohtakara 1981, Sarber 1978, Koga 1991, Chang 1998, Berkeley 1973]
- tri-N-acetylchitotriose + H2O -> N-acetyl-D-glucosamine (low molecular weight form EII); Mucor fragilis [Yamamoto 1986]
- trihexosylceramide + H2O -> ?; Rattus norvegicus, Bos taurus [Frohwein 1967]

Enzyme: EC 3.2.1.52: beta-N-acetylhexosaminidase.

References:
[Wheeler 1982] Wheeler, P.R.; Bharadwaj, V.P.; Gregory, D. N-Acetyl-beta-glucosaminidase, beta-glucuronidase and acid phosphatase in Mycobacterium leprae (1982), J. Gen. Microbiol., 128, 1063-1071.
[Nakagawa 1988] Nakagawa, H.; Enomoto, N.; Asakawa, M.; Uda, Y. Purification and characterization of alpha-mannosidase and beta-N-acetylhexosaminidase from watermelon fruit (1988), Agric. Biol. Chem., 52, 2223-2230.
[Sone 1978] Sone, Y.; Misaki, A. Purification and characterization of beta-D-mannosidase and beta-N-acetyl-D-hexosaminidase of Tremella fuciformis (1978), J. Biochem., 83, 1135-1144.
[Izumi 1983] Izumi, T.; Suzuki, K. Neutral beta-N-acetylhexosaminidases of rat brain. Purification and enzymatic and immunological characterization (1983), J. Biol. Chem., 258, 6991-6999.
[Frohwein 1967] Frohwein, Y.Z.; Gatt, S. Isolation of beta-N-acetylhexosaminidase, beta-N-acetylglucosaminidase, and beta-N-acetylgalactosaminidase from calf brain (1967), Biochemistry, 6, 2775-2782.
[Ohtakara 1988] Ohtakara, A. Chitinase and beta-N-acetylhexosaminidase from Pycnoporus cinnabarinus (1988), Methods Enzymol., 161, 462-470.
[Mommsen 1980] Mommsen, T.P. Chitinase and beta-N-acetylglucosaminidase from the digestive fluid of the spider, Cupiennius salei (1980), Biochim. Biophys. Acta, 612, 361-372.
[Schlein 1991] Schlein, Y.; Jacobosn, R.L.; Shlomai, J. Chitinase secreted by Leishmania in the sandfly vector (1991), Proc. R. Soc. Lond. B Biol. Sci., 245, 121-126.
[Barber 1989] Barber, M.S.; Ride, J.P. Purification and properties of a wheat leaf N-acetyl-beta-D-hexosaminidase (1989), Plant Sci., 60, 163-172.
[Gers-Barlag 1988] Gers-Barlag, H.; Bartz, I.; Ruediger, H. beta-N-Acetylhexosaminidase from soybean (1988), Phytochemistry, 27, 3739-3741.
[DeGaspari 1988] DeGaspari, R.; Li, S.C.; Li, Y.T. A GM2-specific beta-hexosaminidase from the roe of striped mullet (Mugil cephalus) (1988), J. Biol. Chem., 263, 1325-1328.
[Harley 1987] Harley, S.M.; Beevers, L. Isozymes of beta-N-acetylhexosaminidase from pea seeds (Pisum sativum L.) (1987), Plant Physiol., 85, 1118-1122.
[Yamamoto 1986] Yamamoto, K.; Tsuji, Y.; Matsushita, S.; Kumagai, H.; Tochikura, T. Purification and properties of beta-N-acetylhexosaminidase from Mucor fragilis grown in bovine blood (1986), Appl. Environ. Microbiol., 51, 1019-1023.
[Poulton 1985] Poulton, J.E.; Thomas, M.A.; Ottwell, K.K.; McCormick, S.J. Partial purification and characterization of a beta-N-acetylhexosaminidase from black cherry (Prunus serotina Ehrh.) seeds (1985), Plant Sci., 42, 107-114.
[Yamamoto 1985] Yamamoto, K.; Lee, K.M.; Kumagai, H.; Tochikura, T. Purification and characterization of beta-N-acetylhexosaminidase from Penicillium oxalicum (1985), Agric. Biol. Chem., 49, 611-619.
[Ogawa 1983] Ogawa, Y.; Nakamura, R.; Sato, Y. Purification of beta-N-acetylhexosaminidase from egg white abd the microsomal and lysosomal fractions of hen oviduct (1983), Agric. Biol. Chem., 47, 2085-2089.
[Uda 1983] Uda, Y.; Itoh, T. Purification and characterization of beta-N-acetylhexosaminidase from the ascidian, Halocynthia roretzi (1983), J. Biochem., 93, 847-855.
[Shigeta 1982] Shigeta, S.; Matsuda, A.; Oka, S. Purification and characterization of a beta-N-acetylhexosaminidase of sea-squirt (1982), J. Biochem., 92, 163-172.
[Ohtakara 1981] Ohtakara, A.; Yoshida, M.; Murakami, M.; Izumi, T. Purification and characterization of beta-N-acetylhexosaminidase from Pycnoporus cinnabarinus (1981), Agric. Biol. Chem., 45, 239-247.
[Farooqui 1980] Farooqui, A.A.; Srivastava, P.N. Isolation of beta-N-acetylhexosaminidase from rabbit semen and its role in fertilization (1980), Biochem. J., 191, 827-834.
[Eriquez 1979] Eriquez, L.A.; Pisano, M.A. Purification and characterization of an extracellular beta-N-acetylhexosaminidase from Paecilomyces persicinus (1979), J. Bacteriol., 137, 620-626.
[Mian 1979] Mian, N.; Herries, D.G.; Cowen, D.M.; Batte, E.A. The multiple forms and kinetic properties of the N-acetyl-beta-D-hexosaminidases from colonic tumours and mucosa of rats treated with 1,2-dimethylhydrazine (1979), Biochem. J., 177, 319-330.
[Calvo 1978] Calvo, P.; Reglero, A.; Cabezas, J.A. Purification and properties of beta-N-acetylhexosaminidase from the mollusc Helicella ericetorum Muller (1978), Biochem. J., 175, 743-750.
[Sarber 1978] Sarber, R.L.; Distler, J.J.; Jourdian, G.W. beta-N-Acetylhexosaminidase from bovine testes (1978), Methods Enzymol., 50, 520-523.
[Bouquelet 1978] Bouquelet, S.; Spik, G. Properties of four molecular forms of N-acetyl-beta-D-hexosaminidase isolated from germinating seeds of fenugreek (Trigonella foenum graecum) (1978), Eur. J. Biochem., 84, 551-559.
[Bouquelet 1976] Bouquelet, S.; Spik, G. Characterization and localization of four forms of N-acetyl-beta-D-hexosaminidase from fenugreek (Trigonella foenum graecum) germinated seeds (1976), FEBS Lett., 63, 95-101.
[Edwards 1975] Edwards, R.G.; Thomas, P.; Westwood, J.H. The purification and properties of a beta-N-acetylhexosaminidase from Trichomonas foetus (1975), Biochem. J., 151, 145-148.
[Pokorny 1975] Pokorny, M.; Glaudemans, P.J. Purification of N-acetyl beta-D-hexosaminidase from bull epididymis by affinity chromatography (1975), FEBS Lett., 50, 66-69.
[Li 1970] Li, S.C.; Li, Y.T. Studies on the glycosidases of jack bean meal, III. Crystallisation and properties of beta-N-acetylhexosaminidase (1970), J. Biol. Chem., 245, 5153-5160.
[Del Pino 1999] Del Pino, F.B.; Brandelli, A.; Termignoni, C.; Gonzales, J.C.; Henriques, J.A.P.; Dewes, H. Purification and characterization of beta-N-acetylhexosaminidase from bovine tick Boophilus microplus (Ixodide) larvae (1999), Comp. Biochem. Physiol. B, 123, 193-200.
[Koga 1991] Koga, K.; Iwamoto, Y.; Sakamoto, H.; Hatano, K.; Sano, M.; Kato, I. Purification and characterization of beta-N-acetylhexosaminidase from Trichoderma harzianum (1991), Agric. Biol. Chem., 55, 2817-2823.
[Keyhani 1996] Keyhani, N.O.; Roseman, S. The chitin catabolic cascade in the marine bacterium Vibrio furnissii: Molecular cloning, isolation, and characterization of a periplasmic beta-N-acetylhexosaminidase (1996), J. Biol. Chem., 271, 33425-33432.
[Garcia-Alonso 1990] Garcia-Alonso, J.; Reglero, A.; Cabezas, J.A. Purification and properties of beta-N-acetylhexosaminidase A from pig brain (1990), Int. J. Biochem., 22, 645-651.
[Chang 1998] Chang, C.T.; Young, F.P.; Chang, M.H.; Sung, H.Y. Purification and properties of beta-N-acetylhexosaminidase from cabbage (1998), Biochem. Mol. Biol. Int., 45, 371-380.
[Hall 1992] Hall, J.C.; Kochins, J.G.; Perez, F.M. Purification and characterization of N-acetyl-beta-D-hexosaminidase in different anatomical regions of the adult rat epididymis (1992), Biochem. Int., 28, 613-620.
[Geimba 1998] Geimba, M.P.; Riffel, A.; Brandelli, A. Purification and characterization of beta-N-acetylhexosaminidase from the phytopathogenic fungus Bipolaris sorokiniana (1998), J. Appl. Microbiol., 85, 708-714.
[Sakai 1993] Sakai, T.; Nakanishi, Y.; Kato, I. Purification and characterization of beta-N-acetyl-D-hexosaminidase from the mid-gut gland of scallop (Patinopecten yessoensis) (1993), Biosci. Biotechnol. Biochem., 57, 965-968.
[Sakai 1994] Sakai, K.; Narihara, M.; Kasama, Y.; Wakayama, M.; Moriguchi, M. Purification and characterization of thermostable beta-N-acetylhexosaminidase of Bacillus stearothermophilus CH-4 isolated from chitin-containing compost (1994), Appl. Environ. Microbiol., 60, 2911-2915.
[Koga 1996] Koga, D.; Hoshika, H.; Matsushita, M.; Tanaka, A.; Ide, A.; Kono, M. Purification and characterization of beta-N-acetylhexosaminidase from the liver of a prawn, Penaeus japonicus (1996), Biosci. Biotechnol. Biochem., 60, 194-199.
[Pocsi 1990a] Pocsi, I.; Kiss, L.; Nanasi, P. Studies on the N-acetyl-beta-D-hexosaminidase B from germinating Lupinus luteus L. seeds: I. Purification and characterization (1990), Biochim. Biophys. Acta, 1039, 110-118.
[Pocsi 1990b] Pocsi, I.; Kiss, L.; Zsoldos-Madi, V.; Pinter, I. Studies on the N-acetyl-beta-D-hexosaminidase B from germinating Lupinus luteus L. seeds: II. Mechanism and inhibition with some 2-acetamido-2-deoxyaldono(1-4)lactones (1990), Biochim. Biophys. Acta, 1039, 119-122.
[Prence 1993] Prence, E.M.; Natowicz, M.R.; Zalewski, I. Unusual thermolability properties of leukocyte beta-hexosaminidase: Implications in screening for carriers of Tay-Sachs disease (1993), Clin. Chem., 39, 1811-1814.
[Iwamoto 1987] Iwamoto, T.; Okiura, T.; Sasaki, T.; Inaoka, M. Kinds of glycosidase and properties of beta-N-acetylglucosaminidase bound to mycelia of Streptomyces sp. (1987), J. Ferment. Technol., 65, 593-596.
[Koga 1987] Koga, D.; Shimazaki, C.; Yamamoto, K.; Inoue, K.; Kimura, S.; Ide, A. beta-N-Acetyl-D-glucosaminidases from integument of the silkworm, Bombyx mori: Comparative biochemistry with the pupal alimentary canal enzyme (1987), Agric. Biol. Chem., 51, 1679-1681.
[Koga 1986] Koga, D.; Nakashima, M.; Matsukara, T.; Kimura, S.; Ide, A. Purification and properties of beta-N-acetyl-D-glucosaminidase from alimentary canal of the silkworm, Bombyx mori (1986), Agric. Biol. Chem., 50, 2357-2368.
[Cohen 1986] Cohen, R.J. beta-N-Acetylglucosaminidase from Phycomyces blakesleeanus (1986), Plant Sci., 43, 93-101.
[Kitchen 1985] Kitchen, B.J.; Masters, C.J. Purification and properties of bovine mammary gland N-acetyl-beta-D-glucosaminidase (1985), Biochim. Biophys. Acta, 831, 125-132.
[Bedi 1984] Bedi, G.S.; Shah, R.H.; Bahl, O.P. Studies on Turbatrix aceti beta-N-acetylglucosaminidase. 1.Purification and physicochemical characterization (1984), Arch. Biochem. Biophys., 233, 237-250.
[Ceccarini 1983] Ceccarini, C.; D'Aniello, A.; Cacace, M.G.; Atkinson, P.H. Purification and characterization of a beta-N-acetylglucosaminidase from Octopus vulgaris. Determination of specificity by using 360-MHz 1H-NMR spectroscopy (1983), Eur. J. Biochem., 132, 469-476.
[Jones 1980] Jones, C.S.; Kosman, D.J. Purification, properties, kinetics, and mechanism of beta-N-acetylglucosaminidase from Aspergillus niger (1980), J. Biol. Chem., 255, 11861-11869.
[Khar 1977] Khar, A.; Anand, S.R. Studies on the glycosidases of semen. Purification and properties of beta-N-acetylglucosaminidase from bull sperm (1977), Biochim. Biophys. Acta, 483, 141-151.
[Jain 1977] Jain, R.S.; Binder, R.L.; Walz, C.; Buck, C.A.; Warren, L. Purification of beta-N-acetyl-D-glucosaminidase of the horseshoe crab by affinity chromatography (1977), J. Chromatogr., 136, 141-146.
[Kimura 1976] Kimura, S. Insect haemolymph exo-beta-N-acetylglucosaminidase from Bombyx mori (1976), Biochim. Biophys. Acta, 446, 399-406.
[Yem 1976] Yem, D.W.; Wu, H.C. Purification and properties of beta-N-acetylglucosaminidase from Escherichia coli (1976), J. Bacteriol., 125, 324-331.
[Dimond 1974] Dimond, R.L.; Loomis, W.F. Vegetative isozyme of N-acetylglucosaminidase in Dictyostelium discoideum (1974), J. Biol. Chem., 249, 5628-5632.
[Verpoorte 1974] Verpoorte, J.A. Isolation and characterization of the major beta-N-acetyl-D-glucosaminidase from human plasma (1974), Biochemistry, 13, 793-799.
[Berkeley 1973] Berkeley, R.C.W.; Brewer, S.J.; Ortiz, J.M.; Gillespie, J.B. An exo-beta-N-acetylglucosaminidase from Bacillus subtilis B. Characterization (1973), Biochim. Biophys. Acta, 309, 157-168.
[Reyes 1973] Reyes, F.; Byrde, R.J. Partial purification and properties of a beta-N-acetylglucosaminidase from the fungus Sclerotina fructigena (1973), Biochem. J., 131, 381-388.
[Verpoorte 1972] Verpoorte, J.A. Purification of two beta-N-acetyl-D-glucosaminidases from beef spleen (1972), J. Biol. Chem., 247, 4787-4793.
[Mitchell 1976] Mitchell, E.D.; Houston, C.W.; Latimer, S.B. Purification and properties of a beta-N-acteylaminoglucohydrolase from malted barley (1976), Phytochemistry, 15, 1869-1871.
[Trimble 1982] Trimble, R.B.; Tarentino, A.L.; Evans Aumick, G.; Maley, F. endo-beta-N-Acetylglucosaminidase L from Streptomyces plicatus (1982), Methods Enzymol., 83, 603-610.
[Jenkinson 1987] Jenkinson, H.F.; Shepherd, M.G. A mutant of Candida albicans deficient in beta-N-acetylglucosaminidase (chitobiase) (1987), J. Gen. Microbiol., 133, 2097-2106.
[Woollen 1961] Woollen, J.W.; Heymorth, R.; Walker, P.G. Studies on glucosaminidases. 3. Testicular N-acetyl-beta-D-glucosaminidase and N-acetyl-beta-D-galactosaminidase (1961), Biochem. J., 78, 111-116.
[Lisboa De Marco 2004] Lisboa De Marco, J.; Valadares-Inglis, M.C.; Felix, C.R. Purification and characterization of an N-acetylglucosaminidase produced by a Trichoderma harzianum strain which controls Crinipellis perniciosa (2004), Appl. Microbiol. Biotechnol., 64, 70-75.
[Taylor 2002] Taylor, G.; Jabaji-Hare, S.; Charest, P.M.; Khan, W. Purification and characterization of an extracellular exochitinase, beta-N-acetylhexosaminidase, from the fungal mycoparasite Stachybotrys elegans (2002), Can. J. Microbiol., 48, 311-319.
[Sanon 2001] Sanon, A.; Lawrence, F.; Bories, C.; Loiseau, P.M. Purification of N-acetyl-beta-D-hexosaminidase from Trichomonas vaginalis (2001), Exp. Parasitol., 97, 169-172.
[Kurakake 2003] Kurakake, M.; Goto, T.; Ashiki, K.; Suenaga, Y.; Komaki, T. Synthesis of new glycosides by transglycosylation of N-acetylhexosaminidase from Serratia marcescens YS-1 (2003), J. Agric. Food Chem., 51, 1701-1705.
[Jin 2002] Jin, Y.L.; Jo, Y.Y.; Kim, K.Y.; Shim, J.H.; Kim, Y.W.; Park, R.D. Purification and characterization of beta-N-acetylhexosaminidase from rice seeds (2002), J. Biochem. Mol. Biol., 35, 313-319.
[Oikawa 2003] Oikawa, A.; Itoh, E.; Ishihara, A.; Iwamura, H. Purification and characterization of beta-N-acetylhexosaminidase from maize seedlings (2003), J. Plant Physiol., 160, 991-999.
[Martinez 2000] Martinez, M.L.; Martelotto, L.; Cabada, M.O. Purification and biological characterization of N-acetyl-beta-D-glucosaminidase from Bufo arenarum spermatozoa (2000), Mol. Reprod. Dev., 57, 194-203.
[Jagadeesh 2002] Jagadeesh, B.H.; Prabha, T.N. beta-Hexosaminidase, an enzyme from ripening bell capsicum (Capsicum annuum var variata) (2002), Phytochemistry, 61, 295-300.
[Sanon 2005] Sanon, A.; Tournaire-Arellano, C.; El Hage, S.Y.; Bories, C.; Caujolle, R.; Loiseau, P.M. N-acetyl-beta-D-hexosaminidase from Trichomonas vaginalis: substrate specificity and activity of inhibitors (2005), Biomed. Pharmacother., 59, 245-248.
[Nieder 2004] Nieder, V.; Kutzer, M.; Kren, V.; Gallego, R.G.; Kamerling, J.P.; Elling, L. Screening and characterization of beta-N-acetylhexosaminidases for the synthesis of nucleotide-activated disaccharides (2004), Enzyme Microb. Technol., 34, 407-414.
[Tomiya 2006] Tomiya, N.; Narang, S.; Park, J.; Abdul-Rahman, B.; Choi, O.; Singh, S.; Hiratake, J.; Sakata, S.; Betenbaugh, M.J.; Palter, K.B.; Lee, Y.C. Purification, characterization, and cloning of a spodoptera frugiperda SF9 beta-N-acetylhexosaminidase that hydrolyzes terminal N-acetylglucosamine on N-glycan core (2006), J. Biol. Chem., 281, 19545-19560.
[Arfi 2006] Arfi, A.; Zisling, R.; Richard, E.; Batista, L.; Poenaru, L.; Futerman, A.H.; Caillaud, C. Reversion of the biochemical defects in murine embryonic Sandhoff neurons using a bicistronic lentiviral vector encoding hexosaminidase alpha and beta (2006), J. Neurochem., 96, 1572-1579.
[Bruce 2006] Bruce, A.F.; Gounaris, K. Characterisation of a secreted N-acetyl-beta-hexosaminidase from Trichinella spiralis (2006), Mol. Biochem. Parasitol., 145, 84-93.
[Aunpad 2007] Aunpad, R.; Rice, D.W.; Sedelnikova, S.; Panbangred, W. Biochemical characterisation of two forms of halo- and thermo-tolerant chitinase C of Salinivibrio costicola expressed in Escherichia coli (2007), Ann. Microbiol., 57, 249-257.
[Zeng 2007] Zeng, X.; Sun, Y.; Ye, H.; Liu, J.; Uzawa, H. Synthesis of p-nitrophenyl sulfated disaccharides with beta-D-(6-sulfo)-GlcNAc units using beta-N-acetylhexosaminidase from Aspergillus oryzae in a transglycosylation reaction (2007), Biotechnol. Lett., 29, 1105-1110.
[Ogata 2006] Ogata, M.; Zeng, X.; Usui, T.; Uzawa, H. Substrate specificity of N-acetylhexosaminidase from Aspergillus oryzae to artificial glycosyl acceptors having various substituents at the reducing ends (2006), Carbohydr. Res., 342, 23-30.
[Jagadeesh 2006] Jagadeesh, B.H.; Prabha, T.N.; Srinivasan, K. Multiple forms of beta-hexosaminidase in ripening tomato (Lycopersicum esculentum L.) (2006), Indian J. Plant Physiol., 11, 13-19.
[Rattanakit 2007] Rattanakit, N.; Yano, S.; Plikomol, A.; Wakayama, M.; Tachiki, T. Purification of Aspergillus sp. S1-13 chitinases and their role in saccharification of chitin in mash of solid-state culture with shellfish waste (2007), J. Biosci. Bioeng., 103, 535-541.
[Strasser 2007] Strasser, R.; Bondili, J.S.; Schoberer, J.; Svoboda, B.; Liebminger, E.; Gloessl, J.; Altmann, F.; Steinkellner, H.; Mach, L. Enzymatic properties and subcellular localization of Arabidopsis beta-N-acetylhexosaminidases (2007), Plant Physiol., 145, 5-16.
[Loft 2009] Loft, K.J.; Bojarova, P.; Slamova, K.; Kren, V.; Williams, S.J. Synthesis of sulfated glucosaminides for profiling substrate specificities of sulfatases and fungal beta-N-acetylhexosaminidases (2009), ChemBioChem, 10, 565-576.
[Stubbs 2006] Stubbs, K.A.; Zhang, N.; Vocadlo, D.J. A divergent synthesis of 2-acyl derivatives of PUGNAc yields selective inhibitors of O-GlcNAcase (2006), Org. Biomol. Chem., 4, 839-845.
[Choi 2009] Choi, K.H.; Seo, J.Y.; Park, K.M.; Park, C.S.; Cha, J. Characterization of glycosyl hydrolase family 3 beta-N-acetylglucosaminidases from Thermotoga maritima and Thermotoga neapolitana (2009), J. Biosci. Bioeng., 108, 455-459.
[Slamova 2010] Slamova, K.; Gazak, R.; Bojarova, P.; Kulik, N.; Ettrich, R.; Pelantova, H.; Sedmera, P.; Kren, V. 4-Deoxy-substrates for beta-N-acetylhexosaminidases: how to make use of their loose specificity (2010), Glycobiology, 20, 1002-1009.